(3R)-3-hydroxy-16-methoxy-1,2-didehydro-2,3-dihydrotabersonine (cpd34266) in ModelSEED biochemistry

formula C22H27N2O4, charge 1, mass 383.466; SMILES CC[C@]12C=CC[NH+]3CC[C@]4(C(=Nc5cc(OC)ccc54)[C@@](O)(C(=O)OC)C1)[C@@H]32; InChIKey ADHQBWGHPFFYKI-JKLQHZFJSA-O

Synonyms: (3R)-1,2-didehydro-3-hydroxy-16-methoxy-2,3-dihydrotabersonine; (3beta,5alpha,12beta,19alpha)-3-hydroxy-16-methoxy-3-(methoxycarbonyl)-1,2,6,7-tetradehydroaspidospermidin-9-ium

MetaCyc CPD-19892; ChEBI 136640

Formed in:
- O2 + 16-Methoxytabersonine + Reduced flavin <=> H2O + H+ + Flavin + (3R)-3-hydroxy-16-methoxy-1,2-didehydro-2,3-dihydrotabersonine (rxn40662, EC 1.14.14.50)
- 16-Methoxy-2,3-dihydro-3-hydroxytabersonine + Acceptor <=> Donor-H2 + (3R)-3-hydroxy-16-methoxy-1,2-didehydro-2,3-dihydrotabersonine (rxn46440)
- O2 + 16-Methoxytabersonine + reduced [NADPH--hemoprotein reductase] <=> H2O + H+ + (3R)-3-hydroxy-16-methoxy-1,2-didehydro-2,3-dihydrotabersonine + oxidized [NADPH--hemoprotein reductase] (rxn53317)
- 16-Methoxy-2,3-dihydro-3-hydroxytabersonine + Sulfur-Acceptors <=> 2 H+ + Donor-H2 + (3R)-3-hydroxy-16-methoxy-1,2-didehydro-2,3-dihydrotabersonine (rxn53318)
Consumed in:
- (3R)-3-hydroxy-16-methoxy-1,2-didehydro-2,3-dihydrotabersonine <=> 3-epoxy-16-methoxy-2,3-dihydrotabersonine (rxn47639)